Pathway figure: Mechanisms by which SFTS inhibits key immune signalling pathways and promotes inflammation
Paper: Recent Advances in the Study of the Immune Escape Mechanism of SFTSV and Its Therapeutic Agents. Lei Chen, et al. Viruses. 2023 Apr;15(4). PMC10142331, F1
Automatic matches of the figure's words to Homo sapiens gene names (unchecked): MAVS, IRF3, IRF7, TRIM21, TRIM25, BAX, STAT2, NLRP3, IRF9

Caption: Mechanisms by which SFTS inhibits key immune signalling pathways and promotes inflammation. This diagram illustrates the main mechanism by which the host cell pathway is impacted by the NS proteins of SFTSV. Interferon release, the primary signaling mechanism for immune evasion, is inhibited by NSs in a number of ways, including the following: (1) NSs inhibit IFN production by isolating TRIM21/25, TBK1, STAT1/2, and IRF3/7 into their inclusion bodies. (2) Inhibition of the JAK/STAT signaling pathway, thereby inhibiting IFN production. The toxic NS proteins of SFTS induce inflammation through two pathways, including the following: (1) NSs produce inflammatory factors by promoting the transcription of NF-kB into the nucleus. (2) NSs trigger BAK upregulation and BAX activation through infection, leading to mitochondrial DNA oxidation and subsequent cytosol release and triggering NLRP3 inflammasome activation, which leads to inflammatory factor production.
